RHEA:21256: 3-phosphoshikimate 1-carboxyvinyltransferase (part 4 of 4)

Enzyme classification: EC 2.5.1.19, 3-phosphoshikimate 1-carboxyvinyltransferase
Equation: 3-phosphoshikimate + phosphoenolpyruvate = 5-O-(1-carboxyvinyl)-3-phosphoshikimate + phosphate
Left side:
- 3-phosphoshikimate [3-phosphonatoshikimate(3−)]: CHEBI:145989; formula C7H8O8P, charge -3; SMILES O=C([O-])C1=C[C@@H](OP(=O)([O-])[O-])[C@@H](O)[C@H](O)C1
- phosphoenolpyruvate [phosphonatoenolpyruvate]: CHEBI:58702; formula C3H2O6P, charge -3; SMILES C=C(OP(=O)([O-])[O-])C(=O)[O-]
Right side:
- 5-O-(1-carboxyvinyl)-3-phosphoshikimate [5-O-(1-carboxylatovinyl)-3-phosphonatoshikimate]: CHEBI:57701; formula C10H9O10P, charge -4; SMILES C=C(O[C@@H]1CC(C(=O)[O-])=C[C@@H](OP(=O)([O-])[O-])[C@H]1O)C(=O)[O-]
- phosphate [hydrogenphosphate]: CHEBI:43474; formula HO4P, charge -2; SMILES O=P([O-])([O-])O
Reaction SMILES (left to right): O=C([O-])C1=C[C@@H](OP(=O)([O-])[O-])[C@@H](O)[C@H](O)C1.C=C(OP(=O)([O-])[O-])C(=O)[O-]>>C=C(O[C@@H]1CC(C(=O)[O-])=C[C@@H](OP(=O)([O-])[O-])[C@H]1O)C(=O)[O-].O=P([O-])([O-])O
Status: approved, chemically balanced.
Gene Ontology function: GO:0003866 3-phosphoshikimate 1-carboxyvinyltransferase activity
Cross-references: EcoCyc 2.5.1.19-RXN; MetaCyc 2.5.1.19-RXN; KEGG R03460

- Shewanella amazonensis (strain ATCC BAA-1098 / SB2B): aroA, 3-phosphoshikimate 1-carboxyvinyltransferase (A1S6D3; physiological direction left-to-right; by sequence model)
- Shewanella baltica (strain OS155 / ATCC BAA-1091): aroA, 3-phosphoshikimate 1-carboxyvinyltransferase (A3D4A6; physiological direction left-to-right; by sequence model)
- Shewanella baltica (strain OS185): aroA, 3-phosphoshikimate 1-carboxyvinyltransferase (A6WNN0; physiological direction left-to-right; by sequence model)
- Shewanella baltica (strain OS195): aroA, 3-phosphoshikimate 1-carboxyvinyltransferase (A9L2X7; physiological direction left-to-right; by sequence model)
- Shewanella baltica (strain OS223): aroA, 3-phosphoshikimate 1-carboxyvinyltransferase (B8EA95; physiological direction left-to-right; by sequence model)
- Shewanella denitrificans (strain OS217 / ATCC BAA-1090 / DSM 15013): aroA, 3-phosphoshikimate 1-carboxyvinyltransferase (Q12NE1; physiological direction left-to-right; by sequence model)
- Shewanella frigidimarina (strain NCIMB 400): aroA, 3-phosphoshikimate 1-carboxyvinyltransferase (Q081U4; physiological direction left-to-right; by sequence model)
- Shewanella halifaxensis (strain HAW-EB4): aroA, 3-phosphoshikimate 1-carboxyvinyltransferase (B0TT43; physiological direction left-to-right; by sequence model)
- Shewanella loihica (strain ATCC BAA-1088 / PV-4): aroA, 3-phosphoshikimate 1-carboxyvinyltransferase (A3QEC0; physiological direction left-to-right; by sequence model)
- Shewanella oneidensis (strain ATCC 700550 / JCM 31522 / CIP 106686 / LMG 19005 / NCIMB 14063 / MR-1): aroA, 3-phosphoshikimate 1-carboxyvinyltransferase (Q8EEH8; physiological direction left-to-right; by sequence model)
- Shewanella pealeana (strain ATCC 700345 / ANG-SQ1): aroA, 3-phosphoshikimate 1-carboxyvinyltransferase (A8H4A4; physiological direction left-to-right; by sequence model)
- Shewanella piezotolerans (strain WP3 / JCM 13877): aroA, 3-phosphoshikimate 1-carboxyvinyltransferase (B8CMH2; physiological direction left-to-right; by sequence model)
- Shewanella putrefaciens (strain CN-32 / ATCC BAA-453): aroA, 3-phosphoshikimate 1-carboxyvinyltransferase (A4Y732; physiological direction left-to-right; by sequence model)
- Shewanella sediminis (strain HAW-EB3): aroA, 3-phosphoshikimate 1-carboxyvinyltransferase (A8FVN6; physiological direction left-to-right; by sequence model)
- Shewanella sp. (strain ANA-3): aroA, 3-phosphoshikimate 1-carboxyvinyltransferase (A0KWN7; physiological direction left-to-right; by sequence model)
- Shewanella sp. (strain MR-4): aroA, 3-phosphoshikimate 1-carboxyvinyltransferase (Q0HIX1; physiological direction left-to-right; by sequence model)
- Shewanella sp. (strain MR-7): aroA, 3-phosphoshikimate 1-carboxyvinyltransferase (Q0HV11; physiological direction left-to-right; by sequence model)
- Shewanella sp. (strain W3-18-1): aroA, 3-phosphoshikimate 1-carboxyvinyltransferase (A1RJF8; physiological direction left-to-right; by sequence model)
- Shewanella woodyi (strain ATCC 51908 / MS32): aroA, 3-phosphoshikimate 1-carboxyvinyltransferase (B1KF47; physiological direction left-to-right; by sequence model)
- Shigella boydii serotype 18 (strain CDC 3083-94 / BS512): aroA, 3-phosphoshikimate 1-carboxyvinyltransferase (B2TUH3; physiological direction left-to-right; by sequence model)
- Shigella boydii serotype 4 (strain Sb227): aroA, 3-phosphoshikimate 1-carboxyvinyltransferase (Q31YU3; physiological direction left-to-right; by sequence model)
- Shigella dysenteriae: aroA, 3-phosphoshikimate 1-carboxyvinyltransferase (O87006; physiological direction left-to-right; by sequence model)
- Shigella dysenteriae serotype 1 (strain Sd197): aroA, 3-phosphoshikimate 1-carboxyvinyltransferase (Q32E25; physiological direction left-to-right; by sequence model)
- Shigella flexneri: aroA, 3-phosphoshikimate 1-carboxyvinyltransferase (Q83RY8; physiological direction left-to-right; by sequence model)
- Shigella flexneri serotype 5b (strain 8401): aroA, 3-phosphoshikimate 1-carboxyvinyltransferase (Q0SX08; physiological direction left-to-right; by sequence model)
- Shigella sonnei: aroA, 3-phosphoshikimate 1-carboxyvinyltransferase (Q9ZFF7; physiological direction left-to-right; by sequence model)
- Shigella sonnei (strain Ss046): aroA, 3-phosphoshikimate 1-carboxyvinyltransferase (Q3Z3L4; physiological direction left-to-right; by sequence model)
- Shouchella clausii (strain KSM-K16) (Alkalihalobacillus clausii): aroA, 3-phosphoshikimate 1-carboxyvinyltransferase (Q5WGR7; physiological direction left-to-right; by sequence model)
- Sinorhizobium fredii (strain NBRC 101917 / NGR234): aroA, 3-phosphoshikimate 1-carboxyvinyltransferase (C3MC80; physiological direction left-to-right; by sequence model)
- Sodalis glossinidius (strain morsitans): aroA, 3-phosphoshikimate 1-carboxyvinyltransferase (Q2NUA9; physiological direction left-to-right; by sequence model)
- Solanum lycopersicum (Tomato) (Lycopersicon esculentum): 3-phosphoshikimate 1-carboxyvinyltransferase, chloroplastic (P10748; physiological direction left-to-right; by similarity)
- Solibacter usitatus (strain Ellin6076): aroA, 3-phosphoshikimate 1-carboxyvinyltransferase (Q01Q26; physiological direction left-to-right; by sequence model)
- Sordaria macrospora (strain ATCC MYA-333 / DSM 997 / K(L3346) / K-hell): SMAC_02366, Pentafunctional AROM polypeptide (D1ZA70; by sequence model)
- Sphingopyxis alaskensis (strain DSM 13593 / LMG 18877 / RB2256) (Sphingomonas alaskensis): aroA, 3-phosphoshikimate 1-carboxyvinyltransferase (Q1GT16; physiological direction left-to-right; by sequence model)
- Staphylococcus aureus (strain COL): aroA, 3-phosphoshikimate 1-carboxyvinyltransferase (Q5HFV9; physiological direction left-to-right; by sequence model)
- Staphylococcus aureus (strain JH1): aroA, 3-phosphoshikimate 1-carboxyvinyltransferase (A6U1T3; physiological direction left-to-right; by sequence model)
- Staphylococcus aureus (strain JH9): aroA, 3-phosphoshikimate 1-carboxyvinyltransferase (A5ISZ4; physiological direction left-to-right; by sequence model)
- Staphylococcus aureus (strain MRSA252): aroA, 3-phosphoshikimate 1-carboxyvinyltransferase (Q6GGU5; physiological direction left-to-right; by sequence model)
- Staphylococcus aureus (strain MSSA476): aroA, 3-phosphoshikimate 1-carboxyvinyltransferase (Q6G998; physiological direction left-to-right; by sequence model)
- Staphylococcus aureus (strain MW2): aroA, 3-phosphoshikimate 1-carboxyvinyltransferase (Q8NWN5; physiological direction left-to-right; by sequence model)
- Staphylococcus aureus (strain Mu3 / ATCC 700698): aroA, 3-phosphoshikimate 1-carboxyvinyltransferase (A7X2G5; physiological direction left-to-right; by sequence model)
- Staphylococcus aureus (strain Mu50 / ATCC 700699): aroA, 3-phosphoshikimate 1-carboxyvinyltransferase (P63584; physiological direction left-to-right; by sequence model)
- Staphylococcus aureus (strain N315): aroA, 3-phosphoshikimate 1-carboxyvinyltransferase (P63585; physiological direction left-to-right; by sequence model)
- Staphylococcus aureus (strain NCTC 8325 / PS 47): aroA, 3-phosphoshikimate 1-carboxyvinyltransferase (Q05615; physiological direction left-to-right; by sequence model)
- Staphylococcus aureus (strain Newman): aroA, 3-phosphoshikimate 1-carboxyvinyltransferase (A6QH15; physiological direction left-to-right; by sequence model)
- Staphylococcus aureus (strain USA300 / TCH1516): aroA, 3-phosphoshikimate 1-carboxyvinyltransferase (A8Z444; physiological direction left-to-right; by sequence model)
- Staphylococcus aureus (strain USA300): aroA, 3-phosphoshikimate 1-carboxyvinyltransferase (Q2FGX6; physiological direction left-to-right; by sequence model)
- Staphylococcus aureus (strain bovine RF122 / ET3-1): aroA, 3-phosphoshikimate 1-carboxyvinyltransferase (Q2YY90; physiological direction left-to-right; by sequence model)
- Staphylococcus carnosus (strain TM300): aroA, 3-phosphoshikimate 1-carboxyvinyltransferase (B9DNV0; physiological direction left-to-right; by sequence model)
- Staphylococcus epidermidis (strain ATCC 12228 / FDA PCI 1200): aroA, 3-phosphoshikimate 1-carboxyvinyltransferase (Q8CSI1; physiological direction left-to-right; by sequence model)
- Staphylococcus epidermidis (strain ATCC 35984 / DSM 28319 / BCRC 17069 / CCUG 31568 / BM 3577 / RP62A): aroA, 3-phosphoshikimate 1-carboxyvinyltransferase (Q5HP79; physiological direction left-to-right; by sequence model)
- Staphylococcus haemolyticus (strain JCSC1435): aroA, 3-phosphoshikimate 1-carboxyvinyltransferase (Q4L6G8; physiological direction left-to-right; by sequence model)
- Staphylococcus saprophyticus subsp. saprophyticus (strain ATCC 15305 / DSM 20229 / NCIMB 8711 / NCTC 7292 / S-41): aroA, 3-phosphoshikimate 1-carboxyvinyltransferase (Q49XS0; physiological direction left-to-right; by sequence model)
- Streptococcus agalactiae serotype III (strain NEM316): aroA, 3-phosphoshikimate 1-carboxyvinyltransferase (Q8E6F8; physiological direction left-to-right; by sequence model)
- Streptococcus agalactiae serotype Ia (strain ATCC 27591 / A909 / CDC SS700): aroA, 3-phosphoshikimate 1-carboxyvinyltransferase (Q3K2B0; physiological direction left-to-right; by sequence model)
- Streptococcus agalactiae serotype V (strain ATCC BAA-611 / 2603 V/R): aroA, 3-phosphoshikimate 1-carboxyvinyltransferase (Q8E0U0; physiological direction left-to-right; by sequence model)
- Streptococcus equi subsp. equi (strain 4047): aroA, 3-phosphoshikimate 1-carboxyvinyltransferase (C0MA42; physiological direction left-to-right; by sequence model)
- Streptococcus equi subsp. zooepidemicus (strain H70): aroA, 3-phosphoshikimate 1-carboxyvinyltransferase (C0MCK4; physiological direction left-to-right; by sequence model)
- Streptococcus equi subsp. zooepidemicus (strain MGCS10565): aroA, 3-phosphoshikimate 1-carboxyvinyltransferase (B4U246; physiological direction left-to-right; by sequence model)
- Streptococcus gordonii (strain Challis / ATCC 35105 / BCRC 15272 / CH1 / DL1 / V288): aroA, 3-phosphoshikimate 1-carboxyvinyltransferase (A8AXY9; physiological direction left-to-right; by sequence model)
- Streptococcus mutans serotype c (strain ATCC 700610 / UA159): aroA, 3-phosphoshikimate 1-carboxyvinyltransferase (Q8DUV8; physiological direction left-to-right; by sequence model)
- Streptococcus pneumoniae (strain 70585): aroA, 3-phosphoshikimate 1-carboxyvinyltransferase (C1C7X2; physiological direction left-to-right; by sequence model)
- Streptococcus pneumoniae (strain ATCC 700669 / Spain 23F-1): aroA, 3-phosphoshikimate 1-carboxyvinyltransferase (B8ZKM0; physiological direction left-to-right; by sequence model)
- Streptococcus pneumoniae (strain ATCC BAA-255 / R6): aroA, 3-phosphoshikimate 1-carboxyvinyltransferase (Q8CWQ7; physiological direction left-to-right; by sequence model)
- Streptococcus pneumoniae (strain Hungary19A-6): aroA, 3-phosphoshikimate 1-carboxyvinyltransferase (B1ICH2; physiological direction left-to-right; by sequence model)
- Streptococcus pneumoniae (strain JJA): aroA, 3-phosphoshikimate 1-carboxyvinyltransferase (C1CEW0; physiological direction left-to-right; by sequence model)
- Streptococcus pneumoniae (strain P1031): aroA, 3-phosphoshikimate 1-carboxyvinyltransferase (C1CL80; physiological direction left-to-right; by sequence model)
- Streptococcus pneumoniae (strain Taiwan19F-14): aroA, 3-phosphoshikimate 1-carboxyvinyltransferase (C1CQY4; physiological direction left-to-right; by sequence model)
- Streptococcus pneumoniae serotype 19F (strain G54): aroA, 3-phosphoshikimate 1-carboxyvinyltransferase (B5E5M9; physiological direction left-to-right; by sequence model)
- Streptococcus pneumoniae serotype 2 (strain D39 / NCTC 7466): aroA, 3-phosphoshikimate 1-carboxyvinyltransferase (Q04JX6; physiological direction left-to-right; by sequence model)
- Streptococcus pyogenes serotype M1: aroA, 3-phosphoshikimate 1-carboxyvinyltransferase (Q99Z83; physiological direction left-to-right; by sequence model)
- Streptococcus pyogenes serotype M12 (strain MGAS2096): aroA, 3-phosphoshikimate 1-carboxyvinyltransferase (Q1JB43; physiological direction left-to-right; by sequence model)
- Streptococcus pyogenes serotype M12 (strain MGAS9429): aroA, 3-phosphoshikimate 1-carboxyvinyltransferase (Q1JL87; physiological direction left-to-right; by sequence model)
- Streptococcus pyogenes serotype M18 (strain MGAS8232): aroA, 3-phosphoshikimate 1-carboxyvinyltransferase (Q8P0H1; physiological direction left-to-right; by sequence model)
- Streptococcus pyogenes serotype M2 (strain MGAS10270): aroA, 3-phosphoshikimate 1-carboxyvinyltransferase (Q1JGC1; physiological direction left-to-right; by sequence model)
- Streptococcus pyogenes serotype M28 (strain MGAS6180): aroA, 3-phosphoshikimate 1-carboxyvinyltransferase (Q48SV4; physiological direction left-to-right; by sequence model)
- Streptococcus pyogenes serotype M3 (strain ATCC BAA-595 / MGAS315): aroA, 3-phosphoshikimate 1-carboxyvinyltransferase (P0CZ72; physiological direction left-to-right; by sequence model)
- Streptococcus pyogenes serotype M3 (strain SSI-1): aroA, 3-phosphoshikimate 1-carboxyvinyltransferase (P0CZ73; physiological direction left-to-right; by sequence model)
- Streptococcus pyogenes serotype M4 (strain MGAS10750): aroA, 3-phosphoshikimate 1-carboxyvinyltransferase (Q1J633; physiological direction left-to-right; by sequence model)
- Streptococcus pyogenes serotype M49 (strain NZ131): aroA, 3-phosphoshikimate 1-carboxyvinyltransferase (B5XM07; physiological direction left-to-right; by sequence model)
- Streptococcus pyogenes serotype M5 (strain Manfredo): aroA, 3-phosphoshikimate 1-carboxyvinyltransferase (A2RE13; physiological direction left-to-right; by sequence model)
- Streptococcus pyogenes serotype M6 (strain ATCC BAA-946 / MGAS10394): aroA, 3-phosphoshikimate 1-carboxyvinyltransferase (Q5XBK5; physiological direction left-to-right; by sequence model)
- Streptococcus sanguinis (strain SK36): aroA, 3-phosphoshikimate 1-carboxyvinyltransferase (A3CNV3; physiological direction left-to-right; by sequence model)
- Streptococcus suis (strain 98HAH33): aroA, 3-phosphoshikimate 1-carboxyvinyltransferase (A4W069; physiological direction left-to-right; by sequence model)
- Streptococcus thermophilus (strain ATCC BAA-250 / LMG 18311): aroA, 3-phosphoshikimate 1-carboxyvinyltransferase (Q5M551; physiological direction left-to-right; by sequence model)
- Streptococcus thermophilus (strain ATCC BAA-491 / LMD-9): aroA, 3-phosphoshikimate 1-carboxyvinyltransferase (Q03LG9; physiological direction left-to-right; by sequence model)
- Streptococcus thermophilus (strain CNRZ 1066): aroA, 3-phosphoshikimate 1-carboxyvinyltransferase (Q5M0L5; physiological direction left-to-right; by sequence model)
- Streptococcus uberis (strain ATCC BAA-854 / 0140J): aroA, 3-phosphoshikimate 1-carboxyvinyltransferase (B9DSK8; physiological direction left-to-right; by sequence model)
- Streptomyces avermitilis (strain ATCC 31267 / DSM 46492 / JCM 5070 / NBRC 14893 / NCIMB 12804 / NRRL 8165 / MA-4680): aroA, 3-phosphoshikimate 1-carboxyvinyltransferase (Q82IU1; physiological direction left-to-right; by sequence model)
- Streptomyces coelicolor (strain ATCC BAA-471 / A3(2) / M145): aroA1, 3-phosphoshikimate 1-carboxyvinyltransferase 1 (Q9K4A7; physiological direction left-to-right; by sequence model); aroA2, 3-phosphoshikimate 1-carboxyvinyltransferase 2 (Q9L213; physiological direction left-to-right; by sequence model)
- Sulfurihydrogenibium sp. (strain YO3AOP1): aroA, 3-phosphoshikimate 1-carboxyvinyltransferase (B2V630; physiological direction left-to-right; by sequence model)
- Sulfurimonas denitrificans (strain ATCC 33889 / DSM 1251) (Thiomicrospira denitrificans (strain ATCC 33889 / DSM 1251)): aroA, 3-phosphoshikimate 1-carboxyvinyltransferase (Q30S82; physiological direction left-to-right; by sequence model)
- Sulfurisphaera tokodaii (strain DSM 16993 / JCM 10545 / NBRC 100140 / 7) (Sulfolobus tokodaii): aroA, 3-phosphoshikimate 1-carboxyvinyltransferase (Q96Y91; physiological direction left-to-right; by sequence model)
- Sulfurovum sp. (strain NBC37-1): aroA, 3-phosphoshikimate 1-carboxyvinyltransferase (A6Q7Q0; physiological direction left-to-right; by sequence model)
- Synechococcus elongatus (strain ATCC 33912 / PCC 7942 / FACHB-805) (Anacystis nidulans R2): aroA, 3-phosphoshikimate 1-carboxyvinyltransferase (Q31RQ5; physiological direction left-to-right; by sequence model)
- Synechococcus sp. (strain ATCC 27144 / PCC 6301 / SAUG 1402/1) (Anacystis nidulans): aroA, 3-phosphoshikimate 1-carboxyvinyltransferase (Q5N2J9; physiological direction left-to-right; by sequence model)
- Synechococcus sp. (strain CC9311): aroA, 3-phosphoshikimate 1-carboxyvinyltransferase (Q0I9Y0; physiological direction left-to-right; by sequence model)
- Synechococcus sp. (strain CC9605): aroA, 3-phosphoshikimate 1-carboxyvinyltransferase (Q3AKJ6; physiological direction left-to-right; by sequence model)
- Synechococcus sp. (strain CC9902): aroA, 3-phosphoshikimate 1-carboxyvinyltransferase (Q3AXB7; physiological direction left-to-right; by sequence model)
- Synechococcus sp. (strain JA-2-3B'a(2-13)) (Cyanobacteria bacterium Yellowstone B-Prime): aroA, 3-phosphoshikimate 1-carboxyvinyltransferase (Q2JLV2; physiological direction left-to-right; by sequence model)
- Synechococcus sp. (strain JA-3-3Ab) (Cyanobacteria bacterium Yellowstone A-Prime): aroA, 3-phosphoshikimate 1-carboxyvinyltransferase (Q2JSF1; physiological direction left-to-right; by sequence model)
- Synechococcus sp. (strain RCC307): aroA, 3-phosphoshikimate 1-carboxyvinyltransferase (A5GT44; physiological direction left-to-right; by sequence model)
- Synechococcus sp. (strain WH7803): aroA, 3-phosphoshikimate 1-carboxyvinyltransferase (A5GKJ3; physiological direction left-to-right; by sequence model)
- Synechocystis sp. (strain ATCC 27184 / PCC 6803 / Kazusa): aroA, 3-phosphoshikimate 1-carboxyvinyltransferase (Q59975; physiological direction left-to-right; by sequence model)
- Syntrophobacter fumaroxidans (strain DSM 10017 / MPOB): aroA, 3-phosphoshikimate 1-carboxyvinyltransferase (A0LLU6; physiological direction left-to-right; by sequence model)
- Syntrophomonas wolfei subsp. wolfei (strain DSM 2245B / Goettingen): aroA, 3-phosphoshikimate 1-carboxyvinyltransferase (Q0AX99; physiological direction left-to-right; by sequence model)
- Syntrophotalea carbinolica (strain DSM 2380 / NBRC 103641 / GraBd1) (Pelobacter carbinolicus): aroA, 3-phosphoshikimate 1-carboxyvinyltransferase (Q3A3D1; physiological direction left-to-right; by sequence model)
- Talaromyces marneffei (strain ATCC 18224 / CBS 334.59 / QM 7333) (Penicillium marneffei): aroM-2, Pentafunctional AROM polypeptide 2 (B6QCA7; by sequence model); aroM-1, Pentafunctional AROM polypeptide 1 (B6QWH9; by sequence model)
- Talaromyces stipitatus (strain ATCC 10500 / CBS 375.48 / QM 6759 / NRRL 1006) (Penicillium stipitatum): aroM, Pentafunctional AROM polypeptide (B8M0U4; by sequence model)
- Thanatephorus cucumeris (Black scurf of potato) (Rhizoctonia solani): Pentafunctional AROM polypeptide (Q8J294; by sequence model)
- Thermoanaerobacter pseudethanolicus (strain ATCC 33223 / 39E) (Clostridium thermohydrosulfuricum): aroA, 3-phosphoshikimate 1-carboxyvinyltransferase (B0K928; physiological direction left-to-right; by sequence model)
- Thermoanaerobacter sp. (strain X514): aroA, 3-phosphoshikimate 1-carboxyvinyltransferase (B0K0J1; physiological direction left-to-right; by sequence model)
- Thermococcus kodakarensis (strain ATCC BAA-918 / JCM 12380 / KOD1) (Pyrococcus kodakaraensis (strain KOD1)): aroA, 3-phosphoshikimate 1-carboxyvinyltransferase (Q5JFT3; physiological direction left-to-right; by sequence model)
- Thermodesulfovibrio yellowstonii (strain ATCC 51303 / DSM 11347 / YP87): aroA, 3-phosphoshikimate 1-carboxyvinyltransferase (B5YH68; physiological direction left-to-right; by sequence model)
- Thermoplasma acidophilum (strain ATCC 25905 / DSM 1728 / JCM 9062 / NBRC 15155 / AMRC-C165): aroA, 3-phosphoshikimate 1-carboxyvinyltransferase (Q9HLE6; physiological direction left-to-right; by sequence model)
- Thermoplasma volcanium (strain ATCC 51530 / DSM 4299 / JCM 9571 / NBRC 15438 / GSS1): aroA, 3-phosphoshikimate 1-carboxyvinyltransferase (Q978S3; physiological direction left-to-right; by sequence model)
- Thermosynechococcus vestitus (strain NIES-2133 / IAM M-273 / BP-1): aroA, 3-phosphoshikimate 1-carboxyvinyltransferase (Q8DLY3; physiological direction left-to-right; by sequence model)
- Thermotoga maritima (strain ATCC 43589 / DSM 3109 / JCM 10099 / NBRC 100826 / MSB8): aroA, 3-phosphoshikimate 1-carboxyvinyltransferase (Q9WYI0; physiological direction left-to-right; by sequence model)
- Thermotoga neapolitana (strain ATCC 49049 / DSM 4359 / NBRC 107923 / NS-E): aroA, 3-phosphoshikimate 1-carboxyvinyltransferase (B9KBV6; physiological direction left-to-right; by sequence model)
- Thermotoga petrophila (strain ATCC BAA-488 / DSM 13995 / JCM 10881 / RKU-1): aroA, 3-phosphoshikimate 1-carboxyvinyltransferase (A5IK73; physiological direction left-to-right; by sequence model)
- Thermotoga sp. (strain RQ2): aroA, 3-phosphoshikimate 1-carboxyvinyltransferase (B1L9E5; physiological direction left-to-right; by sequence model)
- Thermus thermophilus (strain ATCC 27634 / DSM 579 / HB8): aroA, 3-phosphoshikimate 1-carboxyvinyltransferase (Q5SL36; physiological direction left-to-right; by sequence model)
- Thermus thermophilus (strain ATCC BAA-163 / DSM 7039 / HB27): aroA, 3-phosphoshikimate 1-carboxyvinyltransferase (Q72LH1; physiological direction left-to-right; by sequence model)
- Thiobacillus denitrificans (strain ATCC 25259 / T1): aroA, 3-phosphoshikimate 1-carboxyvinyltransferase (Q3SK83; physiological direction left-to-right; by sequence model)
- Tolumonas auensis (strain DSM 9187 / NBRC 110442 / TA 4): aroA, 3-phosphoshikimate 1-carboxyvinyltransferase (C4LEG3; physiological direction left-to-right; by sequence model)
- Trichormus variabilis (strain ATCC 29413 / PCC 7937) (Anabaena variabilis): aroA, 3-phosphoshikimate 1-carboxyvinyltransferase (Q3MAV9; physiological direction left-to-right; by sequence model)
- Tropheryma whipplei (strain TW08/27) (Whipple's bacillus): aroA, 3-phosphoshikimate 1-carboxyvinyltransferase (Q83I86; physiological direction left-to-right; by sequence model)
- Uncinocarpus reesii (strain UAMH 1704) (Gymnoascus siglerae): UREG_07217, Pentafunctional AROM polypeptide (C4JYG6; by sequence model)
- Verticillium alfalfae (strain VaMs.102 / ATCC MYA-4576 / FGSC 10136) (Verticillium wilt of alfalfa) (Verticillium albo-atrum): VDBG_03429, Pentafunctional AROM polypeptide (C9SE96; by sequence model)
- Vesicomyosocius okutanii subsp. Calyptogena okutanii (strain HA): aroA, 3-phosphoshikimate 1-carboxyvinyltransferase (A5CWH5; physiological direction left-to-right; by sequence model)
- Vibrio atlanticus (strain LGP32) (Vibrio splendidus (strain Mel32)): aroA, 3-phosphoshikimate 1-carboxyvinyltransferase (B7VM38; physiological direction left-to-right; by sequence model)
- Vibrio campbellii (strain ATCC BAA-1116): aroA, 3-phosphoshikimate 1-carboxyvinyltransferase (A7N1K3; physiological direction left-to-right; by sequence model)
- Vibrio cholerae serotype O1 (strain ATCC 39315 / El Tor Inaba N16961): aroA, 3-phosphoshikimate 1-carboxyvinyltransferase (Q9KRB0; physiological direction left-to-right; by sequence model)
- Vibrio cholerae serotype O1 (strain ATCC 39541 / Classical Ogawa 395 / O395): aroA, 3-phosphoshikimate 1-carboxyvinyltransferase (A5F7G5; physiological direction left-to-right; by sequence model)
- Vibrio cholerae serotype O1 (strain M66-2): aroA, 3-phosphoshikimate 1-carboxyvinyltransferase (C3LN54; physiological direction left-to-right; by sequence model)
- Vibrio parahaemolyticus serotype O3:K6 (strain RIMD 2210633): aroA, 3-phosphoshikimate 1-carboxyvinyltransferase (Q87QX9; physiological direction left-to-right; by sequence model)
- Vibrio vulnificus (strain YJ016): aroA, 3-phosphoshikimate 1-carboxyvinyltransferase (Q7MJ45; physiological direction left-to-right; by sequence model)
- Wolinella succinogenes (strain ATCC 29543 / DSM 1740 / CCUG 13145 / JCM 31913 / LMG 7466 / NCTC 11488 / FDC 602W) (Vibrio succinogenes): aroA, 3-phosphoshikimate 1-carboxyvinyltransferase (Q7M8Y7; physiological direction left-to-right; by sequence model)
- Xanthomonas campestris pv. campestris (strain 8004): aroA, 3-phosphoshikimate 1-carboxyvinyltransferase (Q4UTD1; physiological direction left-to-right; by sequence model)
- Xanthomonas campestris pv. campestris (strain ATCC 33913 / DSM 3586 / NCPPB 528 / LMG 568 / P 25): aroA, 3-phosphoshikimate 1-carboxyvinyltransferase (Q8PA95; physiological direction left-to-right; by sequence model)
- Xanthomonas campestris pv. campestris (strain B100): aroA, 3-phosphoshikimate 1-carboxyvinyltransferase (B0RUW1; physiological direction left-to-right; by sequence model)
- Xanthomonas citri pv. citri (strain 306): aroA, 3-phosphoshikimate 1-carboxyvinyltransferase (Q8PLY5; physiological direction left-to-right; by sequence model)
- Xanthomonas euvesicatoria pv. vesicatoria (strain 85-10) (Xanthomonas campestris pv. vesicatoria): aroA, 3-phosphoshikimate 1-carboxyvinyltransferase (Q3BUZ1; physiological direction left-to-right; by sequence model)
- Xanthomonas oryzae pv. oryzae (strain KACC10331 / KXO85): aroA, 3-phosphoshikimate 1-carboxyvinyltransferase (Q5H081; physiological direction left-to-right; by sequence model)
- Xanthomonas oryzae pv. oryzae (strain MAFF 311018): aroA, 3-phosphoshikimate 1-carboxyvinyltransferase (Q2P356; physiological direction left-to-right; by sequence model)
- Xanthomonas oryzae pv. oryzae (strain PXO99A): aroA, 3-phosphoshikimate 1-carboxyvinyltransferase (B2SJJ3; physiological direction left-to-right; by sequence model)
- Xenorhabdus nematophila (strain ATCC 19061 / DSM 3370 / CCUG 14189 / LMG 1036 / NCIMB 9965 / AN6): aroA, 3-phosphoshikimate 1-carboxyvinyltransferase (Q8RLV9; physiological direction left-to-right; by sequence model)
- Xylella fastidiosa (strain 9a5c): aroA, 3-phosphoshikimate 1-carboxyvinyltransferase (Q9PB21; physiological direction left-to-right; by sequence model)
- Xylella fastidiosa (strain Temecula1 / ATCC 700964): aroA, 3-phosphoshikimate 1-carboxyvinyltransferase (Q87BU2; physiological direction left-to-right; by sequence model)
- Yarrowia lipolytica (strain CLIB 122 / E 150) (Yeast) (Candida lipolytica): ARO1, Pentafunctional AROM polypeptide (Q6C1X5; by sequence model)
- Yersinia enterocolitica serotype O:8 / biotype 1B (strain NCTC 13174 / 8081): aroA, 3-phosphoshikimate 1-carboxyvinyltransferase (P19688; physiological direction left-to-right; by sequence model)
- Yersinia pestis: aroA, 3-phosphoshikimate 1-carboxyvinyltransferase (Q60112; physiological direction left-to-right; by sequence model)
- Yersinia pestis (strain Pestoides F): aroA, 3-phosphoshikimate 1-carboxyvinyltransferase (A4TN18; physiological direction left-to-right; by sequence model)
- Yersinia pestis bv. Antiqua (strain Angola): aroA, 3-phosphoshikimate 1-carboxyvinyltransferase (A9R7I2; physiological direction left-to-right; by sequence model)
- Yersinia pestis bv. Antiqua (strain Antiqua): aroA, 3-phosphoshikimate 1-carboxyvinyltransferase (Q1CA73; physiological direction left-to-right; by sequence model)
- Yersinia pestis bv. Antiqua (strain Nepal516): aroA, 3-phosphoshikimate 1-carboxyvinyltransferase (Q1CGG5; physiological direction left-to-right; by sequence model)
- Yersinia pseudotuberculosis serotype I (strain IP32953): aroA, 3-phosphoshikimate 1-carboxyvinyltransferase (Q66CI8; physiological direction left-to-right; by sequence model)
- Yersinia pseudotuberculosis serotype IB (strain PB1/+): aroA, 3-phosphoshikimate 1-carboxyvinyltransferase (B2KA23; physiological direction left-to-right; by sequence model)
- Yersinia pseudotuberculosis serotype O:1b (strain IP 31758): aroA, 3-phosphoshikimate 1-carboxyvinyltransferase (A7FJW9; physiological direction left-to-right; by sequence model)
- Yersinia pseudotuberculosis serotype O:3 (strain YPIII): aroA, 3-phosphoshikimate 1-carboxyvinyltransferase (B1JRD9; physiological direction left-to-right; by sequence model)
- Yersinia ruckeri: aroA, 3-phosphoshikimate 1-carboxyvinyltransferase (Q93ED4; physiological direction left-to-right; by sequence model)
- Zygosaccharomyces rouxii (Yeast) (Saccharomyces rouxii): ARO1, Pentafunctional AROM polypeptide (C5DVG6; by sequence model)
- Zymomonas mobilis subsp. mobilis (strain ATCC 31821 / ZM4 / CP4): aroA, 3-phosphoshikimate 1-carboxyvinyltransferase (Q5NLJ0; physiological direction left-to-right; by sequence model)

Literature: PMID:4289188, PMID:1344882, PMID:11300775
